Pathway figure: Oxidative stress
Paper: Oxidative Stress: Signaling Pathways, Biological Functions, and Disease. Sixuan Liu, et al. MedComm (2020). 2025 Jul;6(7). PMC12209598, F4
Text mining of the figure suggests these Homo sapiens genes: ELF2, EIF4E, ERO1A, ULK1, KEAP1

Caption: Overview of oxidative stress. Lipid peroxides serve multiple functions in cellular physiology, including the inhibition of autophagy via the mammalian target of rapamycin (mTOR), pathway and the promotion of selective autophagy to eliminate damaged organelles. During apoptosis, peroxidized fatty acids enhance the permeability of the mitochondrial outer membrane, leading to the release of cytochrome c and subsequent cell death. Additionally, lipid peroxides are involved in ferroptosis and act as danger signals that activate proinflammatory pathways. In the immune response, lipid peroxides bind to immune cell receptors such as Toll‐like receptor 4 (TLR4) to activate the NF‐κB signaling pathway, enhance the inflammatory response, and promote recruitment and activation of macrophages and T cells. Protein oxidation occurs primarily due to ROS and other oxidants, resulting in the oxidative modification of specific amino acid residues, which disrupt protein functions and contribute to cellular signaling and metabolic dysfunction. This oxidative damage modifies protein–protein interactions and can impair cellular pathways. In terms of DNA, oxidative damage primarily leads to base modifications and strand breaks, with notable products like 8‐OHdG exhibiting high mutagenic potential. Cells respond to oxidative DNA damage by activating repair mechanisms, including base excision repair, which involves a coordinated effort of specific repair enzymes. The accumulation of oxidative mutations has significant implications for tumorigenesis, while oxidative damage is also a contributing factor in neurodegenerative diseases. Mitochondria, as the energy centers of the cell, produce ATP through the ETC, but oxidative stress can lead to excessive ROS production, causing mitochondrial dysfunction and increased cell death. This figure was created with BioRender (https://biorender.com/)
